A mathematical model (cellular organisms)

Compartments: env (size 1) GO:0005623

Species
- R: initial 0; GO:0016301; CHEBI:36080
- S: initial 0; fixed
- Ep: fixed; KEGG C00562
- E: fixed; CHEBI:36080

Reactions
1. r1 (biochemical reaction): (nothing) => R
   essential activator: Ep
   rate = env * k0 * Ep
   GO:0009058
2. r2 (biochemical reaction): (nothing) => R
   essential activator: S
   rate = env * k1 * S
   GO:0009058
3. r3 (degradation): R => (nothing)
   rate = env * k2 * R
   GO:0009056
4. r4 (phosphorylation): E => Ep
   enzymatic catalyst: R
   rate = env * k3 * R * E / (J3 + E)
   GO:0006470
5. r5 (dephosphorylation): Ep => E
   rate = env * k4 * Ep / (J4 + Ep)
   GO:0006470

Rules and equations
- Ep = goldbeter_koshland(k3 * R, k4, J3, J4)
- E = Et - Ep

Functions
- goldbeter_koshland(v1, v2, J1, J2) = 2 * v1 * J2 / (v2 - v1 + J1 * v2 + J2 * v1 + ((v2 - v1 + J1 * v2 + J2 * v1)^2 - 4 * (v2 - v1) * v1 * J2)^(1 / 2))

Parameters
k0 = 0.4 per s; k1 = 0.01 per s; k2 = 1 per s; k3 = 1 per s; J3 = 0.05 M; k4 = 0.2 M per s; J4 = 0.05 M; Et = 1 M

This is Tyson2003_Mutual_Activation (BioModels BIOMD0000000311).

Organism: cellular organisms
Publication: PMID 12648679
Annotated as: GO:0065007, GO:0051098, GO:0050896

This is an SBML implementation the model of mutual activation (figure 1e) described in the article:
Sniffers, buzzers, toggles and blinkers: dynamics of regulatory and signaling pathways in the cell.
Tyson JJ, Chen KC, Novak B. Curr Opin Cell Biol. 2003 Apr;15(2):221-31. PubmedID:12648679; DOI:10.1016/S0955-0674(03)00017-6;
Abstract:
The physiological responses of cells to external and internal stimuli are governed by genes and proteins interacting in complex networks whose dynamical properties are impossible to understand by intuitive reasoning alone. Recent advances by theoretical biologists have demonstrated that molecular regulatory networks can be accurately modeled in mathematical terms. These models shed light on the design principles of biological control systems and make predictions that have been verified experimentally.
The article has a typo: the expression k2*X*R most likely should be k2*R
Originally created by libAntimony v1.4 (using libSBML 3.4.1)